cortisone = androst-4-ene-3,11,17-trione + glycolaldehyde
Rhea reaction RHEA:87023

Left side:
- cortisone: CHEBI:16962; formula C21H28O5, charge 0; SMILES C[C@]12CCC(=O)C=C1CC[C@@H]1[C@@H]2C(=O)C[C@@]2(C)[C@H]1CC[C@]2(O)C(=O)CO
Right side:
- androst-4-ene-3,11,17-trione [adrenosterone]: CHEBI:2495; formula C19H24O3, charge 0; SMILES C[C@]12CCC(=O)C=C1CC[C@@H]1[C@@H]2C(=O)C[C@]2(C)C(=O)CC[C@@H]12
- glycolaldehyde: CHEBI:17071; formula C2H4O2, charge 0; SMILES O=CCO
Status: approved, chemically balanced.

Literature: PMID:3475510, PMID:31870912
